Organism: Chloroflexus aggregans DSM 9485
Source: RegPrecise 3
Regulator type: RNA regulatory element
Size: 6 genes in 2 operons
Method: comparative genomics reconstruction; positions are relative to the first gene's start codon

Regulated operons:
Operon ribX-ribY
  Element: AAACGATCTTCGGGG... at -280 (score 109.1)
  ribX (Cagg_2734): Predicted riboflavin ABC transporter, transmembrane component RibX
  ribY (Cagg_2733): Predicted riboflavin ABC transporter, substrate-binding component RibY
Operon ribD-ribE-ribB-ribH
  Element: CAAACCTTCGGGGCA... at -335 (score 90.1)
  ribD (Cagg_2639): Diaminohydroxyphosphoribosylaminopyrimidine deaminase (EC 3.5.4.26) / 5-amino-6-(5-phosphoribosylamino)uracil reductase (EC 1.1.1.193)
  ribE (Cagg_2640): Riboflavin synthase alpha chain (EC 2.5.1.9)
  ribB (Cagg_2641): 3,4-dihydroxy-2-butanone 4-phosphate synthase (EC 4.1.99.12)
  ribH (Cagg_2642): 6,7-dimethyl-8-ribityllumazine synthase (EC 2.5.1.9)

Regulon: FMN regulon
Biological process: Riboflavin biosynthesis
Effector: Flavin mononucleotide
Regulator family: RF00050
Regulog: FMN - Chloroflexia
